Pathway: trehalose biosynthesis
Organism: Saccharolobus solfataricus (strain ATCC 35092 / DSM 1617 / JCM 11322 / P2) (Sulfolobus solfataricus)

Class: Glycan biosynthesis

Member: Malto-oligosyltrehalose trehalohydrolase, gene treZ (SSO2093), UniProt P95867, EC 3.2.1.141
  hydrolysis of (1->4)-alpha-D-glucosidic linkage in 4-alpha-D-[(1->4)-alpha-D-glucanosyl]n trehalose to yield trehalose and (1->4)-alpha-D-glucan. PMID:18563901
  Location: Cytoplasm
  Evidence for the pathway: curator inference (PMID:18563901)
